Pectin degradation in Prunus persica (Peach) (Amygdalus persica)

Class: Glycan metabolism

Sub-pathway: 2-dehydro-3-deoxy-D-gluconate from pectin
Step 1 of 5: Pectinesterase/pectinesterase inhibitor PPE8B, UniProt Q43062, EC 3.1.1.11
  [(1->4)-alpha-D-galacturonosyl methyl ester](n) + n H2O = [(1->4)-alpha-D-galacturonosyl](n) + n methanol + n H(+) [RHEA:22380]
  Location: Secreted, cell wall
  Function: May have roles in the deposition of pectin in developing tissues and in the wall loosening and cell separation that occurs in cell expansion, fruit ripening and abscission.
